Spast (spastin)
Rattus norvegicus, PhosphoSitePlus regulatory sites

Protein type: Cytoskeletal; EC 3.6.4.3; Membrane protein, integral
UniProt: B2RYN7

Modified sites with a known effect (2):
- S210 phosphorylation: PLTHASNsLPRSKTV | function: molecular association, regulation; intracellular localization | process: neural plasticity | protein binding: GluR2 (induced) | PMID 35418834
- S233 phosphorylation: SGHHRAPsCSGLSMV | function: protein stabilization; molecular association, regulation; ubiquitination | process: cell growth, induced; cytoskeletal reorganization | protein binding: 14-3-3 theta (induced) | note: inhibits ubiquitination | PMID 38231910
